MNXR114474: RXN-13077.c

Reaction: pseudooxynicotine = N-methylmyosmine + H2O
Mass and charge balanced.
Compounds:
- pseudooxynicotine (MNXM97093; chebi:66878), C10H15N2O, charge 1, SMILES C[NH2+]CCCC(=O)C1=CN=CC=C1
- N-methylmyosmine (MNXM97579; chebi:193521), C10H13N2, charge 1, SMILES C[NH+]1CCC=C1C1=CN=CC=C1
- H2O (WATER; mnx:WATER), H2O, charge 0, SMILES [H]O[H]

The same reaction in each source database:
- KEGG R11176: N-Methylmyosmine + H2O <=> Pseudooxynicotine
- MetaCyc RXN-13077: N-methylmyosmine + H2O => pseudooxynicotine
- Rhea 75415: N-methylmyosmine + H2O = pseudooxynicotine
- ModelSEED rxn23365 (RXN-13077.c): H2O + N-methylmyosmine = 1-butanone, 4-(methylamino)-1-(3-pyridinyl)-
